Category: Latrophilin/lectomedin
Organism: Homo sapiens
Source: HPMR, subsubclass

Members (7):
1. ADGRA2, ADGRA3, ADGRF1, ADGRL1, ADGRL2, ADGRL3, ADGRL4